Kinetic measurements of one enzymatic reaction
Rattus norvegicus: glutamate---cysteine ligase (EC 6.3.2.2).
  forward direction; rate law Michaelis-Menten; pH 8.2, 37 °C; concentration(L-Cysteine) 0 to 0.01 M, concentration(alpha-Aminoethylglutarate) 0.02 M, concentration(ATP) 0.005 M, Km(L-Cysteine) 0.00039 M, Vmax 0.007533 katal g^-1

Reaction: ATP + L-Cysteine + alpha-Aminoethylglutarate <-> ADP + Phosphate + alpha-Aminoethylglutaryl-L-cysteine (SABIO-RK)